Reaction: an ester of hydrophobic-amino acids (MNXM18594) = 2 nonpolar amino acid (MNXM64889)
Not balanced or not checked.
Compounds:
- an ester of hydrophobic-amino acids (MNXM18594; metacycM:Hydrophobic-amino-acid-esters)
- nonpolar amino acid (MNXM64889; chebi:25588)

The same reaction in each source database:
- ModelSEED: Hydrophobic-amino-acid-esters = 2 Non-polar-amino-acids

Names: caldolysin; 3.4.21.111-RXN.c; aqualysin 1
EC numbers: 3.4.21.111 (aqualysin 1)
Source identifiers: ModelSEED rxn18083
MetaNetX MNXR174438
